Organism: Bos taurus
Type: enzyme
EC: 1.16.3.1
General function: Inorganic ion transport and metabolism
Specific function: Stores iron in a soluble, non-toxic, readily available form. Important for iron homeostasis. Has ferroxidase activity. Iron is taken up in the ferrous form and deposited as ferric hydroxides after oxidation (By similarity).

## Reactions
4 Iron + 4 Hydrogen + Oxygen <= 4 Fe3+ + 2 Water

## Associated metabolites
Iron

## Pathways
Porphyrin Metabolism (SMP0087243)

Protein: Ferritin, mitochondrial (gene FTMT, UniProt Q2YDI9, BMDBP00674)